Left side:
- 2 x Na(+) [sodium(1+)] (inside): CHEBI:29101; formula Na, charge 1; SMILES [Na+]
- 3 x H(+) [hydron] (outside): CHEBI:15378; formula H, charge 1; SMILES [H+]
Right side:
- 2 x Na(+) [sodium(1+)] (outside): CHEBI:29101; formula Na, charge 1; SMILES [Na+]
- 3 x H(+) [hydron] (inside): CHEBI:15378; formula H, charge 1; SMILES [H+]
Reaction SMILES (left to right): [Na+].[Na+].[H+].[H+].[H+]>>[Na+].[Na+].[H+].[H+].[H+]
Status: approved, transport across a membrane, chemically balanced.

Enzymes curated in Swiss-Prot (126 proteins, 126 organisms):
- Escherichia coli (strain K12): nhaB, Na(+)/H(+) antiporter NhaB (P0AFA7; physiological direction left-to-right; experimental; PMID:7929345)
- Actinobacillus pleuropneumoniae serotype 3 (strain JL03): nhaB, Na(+)/H(+) antiporter NhaB (B0BT71; physiological direction left-to-right; by sequence model)
- Actinobacillus pleuropneumoniae serotype 5b (strain L20): nhaB, Na(+)/H(+) antiporter NhaB (A3MZ40; physiological direction left-to-right; by sequence model)
- Actinobacillus pleuropneumoniae serotype 7 (strain AP76): nhaB, Na(+)/H(+) antiporter NhaB (B3H0G7; physiological direction left-to-right; by sequence model)
- Actinobacillus succinogenes (strain ATCC 55618 / DSM 22257 / CCUG 43843 / 130Z): nhaB, Na(+)/H(+) antiporter NhaB (A6VQI8; physiological direction left-to-right; by sequence model)
- Aeromonas hydrophila subsp. hydrophila (strain ATCC 7966 / DSM 30187 / BCRC 13018 / CCUG 14551 / JCM 1027 / KCTC 2358 / NCIMB 9240 / NCTC 8049): nhaB, Na(+)/H(+) antiporter NhaB (A0KL08; physiological direction left-to-right; by sequence model)
- Aeromonas salmonicida (strain A449): nhaB, Na(+)/H(+) antiporter NhaB (A4SN80; physiological direction left-to-right; by sequence model)
- Alcanivorax borkumensis (strain ATCC 700651 / DSM 11573 / NCIMB 13689 / SK2): nhaB, Na(+)/H(+) antiporter NhaB (Q0VQ74; physiological direction left-to-right; by sequence model)
- Aliivibrio fischeri (strain ATCC 700601 / ES114) (Vibrio fischeri): nhaB, Na(+)/H(+) antiporter NhaB (Q5E4B7; physiological direction left-to-right; by sequence model)
- Aliivibrio fischeri (strain MJ11) (Vibrio fischeri): nhaB, Na(+)/H(+) antiporter NhaB (B5FFH5; physiological direction left-to-right; by sequence model)
- Aliivibrio salmonicida (strain LFI1238) (Vibrio salmonicida (strain LFI1238)): nhaB, Na(+)/H(+) antiporter NhaB (B6EIG5; physiological direction left-to-right; by sequence model)
- Alteromonas mediterranea (strain DSM 17117 / CIP 110805 / LMG 28347 / Deep ecotype): nhaB, Na(+)/H(+) antiporter NhaB (B4RU97; physiological direction left-to-right; by sequence model)
- Citrobacter koseri (strain ATCC BAA-895 / CDC 4225-83 / SGSC4696): nhaB, Na(+)/H(+) antiporter NhaB (A8AFR5; physiological direction left-to-right; by sequence model)
- Cronobacter sakazakii (strain ATCC BAA-894) (Enterobacter sakazakii): nhaB, Na(+)/H(+) antiporter NhaB (A7MNK6; physiological direction left-to-right; by sequence model)
- Edwardsiella ictaluri (strain 93-146): nhaB, Na(+)/H(+) antiporter NhaB (C5B9W2; physiological direction left-to-right; by sequence model)
- Enterobacter sp. (strain 638): nhaB, Na(+)/H(+) antiporter NhaB (A4WBF5; physiological direction left-to-right; by sequence model)
- Escherichia coli (strain 55989 / EAEC): nhaB, Na(+)/H(+) antiporter NhaB (B7LGU6; physiological direction left-to-right; by sequence model)
- Escherichia coli (strain ATCC 8739 / DSM 1576 / NBRC 3972 / NCIMB 8545 / WDCM 00012 / Crooks): nhaB, Na(+)/H(+) antiporter NhaB (B1IUA6; physiological direction left-to-right; by sequence model)
- Escherichia coli (strain K12 / DH10B): nhaB, Na(+)/H(+) antiporter NhaB (B1XA73; physiological direction left-to-right; by sequence model)
- Escherichia coli (strain K12 / MC4100 / BW2952): nhaB, Na(+)/H(+) antiporter NhaB (C4ZTM7; physiological direction left-to-right; by sequence model)
- Escherichia coli (strain SE11): nhaB, Na(+)/H(+) antiporter NhaB (B6I9P7; physiological direction left-to-right; by sequence model)
- Escherichia coli (strain SMS-3-5 / SECEC): nhaB, Na(+)/H(+) antiporter NhaB (B1LHY1; physiological direction left-to-right; by sequence model)
- Escherichia coli (strain UTI89 / UPEC): nhaB, Na(+)/H(+) antiporter NhaB (Q1RCR0; physiological direction left-to-right; by sequence model)
- Escherichia coli O127:H6 (strain E2348/69 / EPEC): nhaB, Na(+)/H(+) antiporter NhaB (B7UQ70; physiological direction left-to-right; by sequence model)
- Escherichia coli O139:H28 (strain E24377A / ETEC): nhaB, Na(+)/H(+) antiporter NhaB (A7ZKV7; physiological direction left-to-right; by sequence model)
- Escherichia coli O157:H7: nhaB, Na(+)/H(+) antiporter NhaB (P0AFA8; physiological direction left-to-right; by sequence model)
- Escherichia coli O157:H7 (strain EC4115 / EHEC): nhaB, Na(+)/H(+) antiporter NhaB (B5YXL0; physiological direction left-to-right; by sequence model)
- Escherichia coli O17:K52:H18 (strain UMN026 / ExPEC): nhaB, Na(+)/H(+) antiporter NhaB (B7N3Z0; physiological direction left-to-right; by sequence model)
- Escherichia coli O1:K1 / APEC: nhaB, Na(+)/H(+) antiporter NhaB (A1AAA9; physiological direction left-to-right; by sequence model)
- Escherichia coli O45:K1 (strain S88 / ExPEC): nhaB, Na(+)/H(+) antiporter NhaB (B7MK83; physiological direction left-to-right; by sequence model)
- Escherichia coli O6:H1 (strain CFT073 / ATCC 700928 / UPEC): nhaB, Na(+)/H(+) antiporter NhaB (Q8FI24; physiological direction left-to-right; by sequence model)
- Escherichia coli O6:K15:H31 (strain 536 / UPEC): nhaB, Na(+)/H(+) antiporter NhaB (Q0TII9; physiological direction left-to-right; by sequence model)
- Escherichia coli O7:K1 (strain IAI39 / ExPEC): nhaB, Na(+)/H(+) antiporter NhaB (B7NJF4; physiological direction left-to-right; by sequence model)
- Escherichia coli O8 (strain IAI1): nhaB, Na(+)/H(+) antiporter NhaB (B7LXA0; physiological direction left-to-right; by sequence model)
- Escherichia coli O81 (strain ED1a): nhaB, Na(+)/H(+) antiporter NhaB (B7MTW4; physiological direction left-to-right; by sequence model)
- Escherichia coli O9:H4 (strain HS): nhaB, Na(+)/H(+) antiporter NhaB (A7ZZC0; physiological direction left-to-right; by sequence model)
- Escherichia fergusonii (strain ATCC 35469 / DSM 13698 / CCUG 18766 / IAM 14443 / JCM 21226 / LMG 7866 / NBRC 102419 / NCTC 12128 / CDC 0568-73): nhaB, Na(+)/H(+) antiporter NhaB (B7LSJ8; physiological direction left-to-right; by sequence model)
- Haemophilus ducreyi (strain 35000HP / ATCC 700724): nhaB, Na(+)/H(+) antiporter NhaB (Q7VKY3; physiological direction left-to-right; by sequence model)
- Haemophilus influenzae (strain 86-028NP): nhaB, Na(+)/H(+) antiporter NhaB (Q4QNB8; physiological direction left-to-right; by sequence model)
- Haemophilus influenzae (strain ATCC 51907 / DSM 11121 / KW20 / Rd): nhaB, Na(+)/H(+) antiporter NhaB (P44706; physiological direction left-to-right; by sequence model)
- Hahella chejuensis (strain KCTC 2396): nhaB, Na(+)/H(+) antiporter NhaB (Q2SJ43; physiological direction left-to-right; by sequence model)
- Klebsiella pneumoniae subsp. pneumoniae (strain ATCC 700721 / MGH 78578): nhaB, Na(+)/H(+) antiporter NhaB (A6TAW7; physiological direction left-to-right; by sequence model)
- Klebsiella variicola (strain 342) (Klebsiella pneumoniae): nhaB, Na(+)/H(+) antiporter NhaB (B5XQ77; physiological direction left-to-right; by sequence model)
- Mannheimia succiniciproducens (strain KCTC 0769BP / MBEL55E): nhaB, Na(+)/H(+) antiporter NhaB (Q65VH3; physiological direction left-to-right; by sequence model)
- Marinobacter nauticus (strain ATCC 700491 / DSM 11845 / VT8) (Marinobacter aquaeolei): nhaB, Na(+)/H(+) antiporter NhaB (A1U7H0; physiological direction left-to-right; by sequence model)
- Marinomonas sp. (strain MWYL1): nhaB, Na(+)/H(+) antiporter NhaB (A6VW03; physiological direction left-to-right; by sequence model)
- Pasteurella multocida (strain Pm70): nhaB, Na(+)/H(+) antiporter NhaB (Q9CPJ1; physiological direction left-to-right; by sequence model)
- Pectobacterium atrosepticum (strain SCRI 1043 / ATCC BAA-672) (Erwinia carotovora subsp. atroseptica): nhaB, Na(+)/H(+) antiporter NhaB (Q6D4M9; physiological direction left-to-right; by sequence model)
- Pectobacterium carotovorum subsp. carotovorum (strain PC1): nhaB, Na(+)/H(+) antiporter NhaB (C6DG45; physiological direction left-to-right; by sequence model)
- Photobacterium profundum (strain SS9): nhaB, Na(+)/H(+) antiporter NhaB (Q6LNY8; physiological direction left-to-right; by sequence model)
- Photorhabdus laumondii subsp. laumondii (strain DSM 15139 / CIP 105565 / TT01) (Photorhabdus luminescens subsp. laumondii): nhaB, Na(+)/H(+) antiporter NhaB (Q7N3Z4; physiological direction left-to-right; by sequence model)
- Proteus mirabilis (strain HI4320): nhaB, Na(+)/H(+) antiporter NhaB (B4EXU4; physiological direction left-to-right; by sequence model)
- Pseudoalteromonas atlantica (strain T6c / ATCC BAA-1087): nhaB, Na(+)/H(+) antiporter NhaB (Q15S32; physiological direction left-to-right; by sequence model)
- Pseudomonas aeruginosa (strain ATCC 15692 / DSM 22644 / CIP 104116 / JCM 14847 / LMG 12228 / 1C / PRS 101 / PAO1): nhaB, Na(+)/H(+) antiporter NhaB (Q9I2S5; physiological direction left-to-right; by sequence model)
- Pseudomonas aeruginosa (strain LESB58): nhaB, Na(+)/H(+) antiporter NhaB (B7VB57; physiological direction left-to-right; by sequence model)
- Pseudomonas aeruginosa (strain UCBPP-PA14): nhaB, Na(+)/H(+) antiporter NhaB (Q02KW3; physiological direction left-to-right; by sequence model)
- Pseudomonas entomophila (strain DSM 28517 / CCUG 61470 / CECT 7985 / L48): nhaB, Na(+)/H(+) antiporter NhaB (Q1IBG0; physiological direction left-to-right; by sequence model)
- Pseudomonas fluorescens (strain ATCC BAA-477 / NRRL B-23932 / Pf-5): nhaB, Na(+)/H(+) antiporter NhaB (Q4KBY6; physiological direction left-to-right; by sequence model)
- Pseudomonas fluorescens (strain Pf0-1): nhaB, Na(+)/H(+) antiporter NhaB (Q3KD25; physiological direction left-to-right; by sequence model)
- Pseudomonas paraeruginosa (strain DSM 24068 / PA7) (Pseudomonas aeruginosa (strain PA7)): nhaB, Na(+)/H(+) antiporter NhaB (A6V701; physiological direction left-to-right; by sequence model)
- Pseudomonas putida (strain ATCC 47054 / DSM 6125 / CFBP 8728 / NCIMB 11950 / KT2440): nhaB, Na(+)/H(+) antiporter NhaB (Q88FQ6; physiological direction left-to-right; by sequence model)
- Pseudomonas putida (strain ATCC 700007 / DSM 6899 / JCM 31910 / BCRC 17059 / LMG 24140 / F1): nhaB, Na(+)/H(+) antiporter NhaB (A5W1F0; physiological direction left-to-right; by sequence model)
- Pseudomonas putida (strain GB-1): nhaB, Na(+)/H(+) antiporter NhaB (B0KMR7; physiological direction left-to-right; by sequence model)
- Saccharophagus degradans (strain 2-40 / ATCC 43961 / DSM 17024): nhaB, Na(+)/H(+) antiporter NhaB (Q21J49; physiological direction left-to-right; by sequence model)
- Salmonella agona (strain SL483): nhaB, Na(+)/H(+) antiporter NhaB (B5F4E1; physiological direction left-to-right; by sequence model)
- Salmonella arizonae (strain ATCC BAA-731 / CDC346-86 / RSK2980): nhaB, Na(+)/H(+) antiporter NhaB (A9MP57; physiological direction left-to-right; by sequence model)
- Salmonella choleraesuis (strain SC-B67): nhaB, Na(+)/H(+) antiporter NhaB (Q57NK6; physiological direction left-to-right; by sequence model)
- Salmonella dublin (strain CT_02021853): nhaB, Na(+)/H(+) antiporter NhaB (B5FTM8; physiological direction left-to-right; by sequence model)
- Salmonella enteritidis PT4 (strain P125109): nhaB, Na(+)/H(+) antiporter NhaB (B5R2W4; physiological direction left-to-right; by sequence model)
- Salmonella gallinarum (strain 287/91 / NCTC 13346): nhaB, Na(+)/H(+) antiporter NhaB (B5R8Z5; physiological direction left-to-right; by sequence model)
- Salmonella heidelberg (strain SL476): nhaB, Na(+)/H(+) antiporter NhaB (B4TKD6; physiological direction left-to-right; by sequence model)
- Salmonella newport (strain SL254): nhaB, Na(+)/H(+) antiporter NhaB (B4SUJ8; physiological direction left-to-right; by sequence model)
- Salmonella paratyphi A (strain AKU_12601): nhaB, Na(+)/H(+) antiporter NhaB (B5BI47; physiological direction left-to-right; by sequence model)
- Salmonella paratyphi A (strain ATCC 9150 / SARB42): nhaB, Na(+)/H(+) antiporter NhaB (Q5PCR8; physiological direction left-to-right; by sequence model)
- Salmonella paratyphi B (strain ATCC BAA-1250 / SPB7): nhaB, Na(+)/H(+) antiporter NhaB (A9MVW2; physiological direction left-to-right; by sequence model)
- Salmonella paratyphi C (strain RKS4594): nhaB, Na(+)/H(+) antiporter NhaB (C0Q328; physiological direction left-to-right; by sequence model)
- Salmonella schwarzengrund (strain CVM19633): nhaB, Na(+)/H(+) antiporter NhaB (B4TXX6; physiological direction left-to-right; by sequence model)
- Salmonella typhi: nhaB, Na(+)/H(+) antiporter NhaB (Q8Z684; physiological direction left-to-right; by sequence model)
- Salmonella typhimurium (strain LT2 / SGSC1412 / ATCC 700720): nhaB, Na(+)/H(+) antiporter NhaB (Q8ZP14; physiological direction left-to-right; by sequence model)
- Serratia proteamaculans (strain 568): nhaB, Na(+)/H(+) antiporter NhaB (A8GFG0; physiological direction left-to-right; by sequence model)
- Shewanella amazonensis (strain ATCC BAA-1098 / SB2B): nhaB, Na(+)/H(+) antiporter NhaB (A1S6X4; physiological direction left-to-right; by sequence model)
- Shewanella baltica (strain OS155 / ATCC BAA-1091): nhaB, Na(+)/H(+) antiporter NhaB (A3D3H1; physiological direction left-to-right; by sequence model)
- Shewanella baltica (strain OS185): nhaB, Na(+)/H(+) antiporter NhaB (A6WM74; physiological direction left-to-right; by sequence model)
- Shewanella baltica (strain OS195): nhaB, Na(+)/H(+) antiporter NhaB (A9KY79; physiological direction left-to-right; by sequence model)
- Shewanella baltica (strain OS223): nhaB, Na(+)/H(+) antiporter NhaB (B8EAH3; physiological direction left-to-right; by sequence model)
- Shewanella denitrificans (strain OS217 / ATCC BAA-1090 / DSM 15013): nhaB, Na(+)/H(+) antiporter NhaB (Q12NQ8; physiological direction left-to-right; by sequence model)
- Shewanella frigidimarina (strain NCIMB 400): nhaB, Na(+)/H(+) antiporter NhaB (Q083H3; physiological direction left-to-right; by sequence model)
- Shewanella halifaxensis (strain HAW-EB4): nhaB, Na(+)/H(+) antiporter NhaB (B0TRI8; physiological direction left-to-right; by sequence model)
- Shewanella loihica (strain ATCC BAA-1088 / PV-4): nhaB, Na(+)/H(+) antiporter NhaB (A3QEZ3; physiological direction left-to-right; by sequence model)
- Shewanella oneidensis (strain ATCC 700550 / JCM 31522 / CIP 106686 / LMG 19005 / NCIMB 14063 / MR-1): nhaB, Na(+)/H(+) antiporter NhaB (Q8ED79; physiological direction left-to-right; by sequence model)
- Shewanella pealeana (strain ATCC 700345 / ANG-SQ1): nhaB, Na(+)/H(+) antiporter NhaB (A8H5C2; physiological direction left-to-right; by sequence model)
- Shewanella piezotolerans (strain WP3 / JCM 13877): nhaB, Na(+)/H(+) antiporter NhaB (B8CPD7; physiological direction left-to-right; by sequence model)
- Shewanella putrefaciens (strain CN-32 / ATCC BAA-453): nhaB, Na(+)/H(+) antiporter NhaB (A4Y624; physiological direction left-to-right; by sequence model)
- Shewanella sediminis (strain HAW-EB3): nhaB, Na(+)/H(+) antiporter NhaB (A8FW97; physiological direction left-to-right; by sequence model)
- Shewanella sp. (strain ANA-3): nhaB, Na(+)/H(+) antiporter NhaB (A0KVP8; physiological direction left-to-right; by sequence model)
- Shewanella sp. (strain MR-4): nhaB, Na(+)/H(+) antiporter NhaB (Q0HJX2; physiological direction left-to-right; by sequence model)
- Shewanella sp. (strain MR-7): nhaB, Na(+)/H(+) antiporter NhaB (Q0HW68; physiological direction left-to-right; by sequence model)
- Shewanella sp. (strain W3-18-1): nhaB, Na(+)/H(+) antiporter NhaB (A1RKH2; physiological direction left-to-right; by sequence model)
- Shewanella woodyi (strain ATCC 51908 / MS32): nhaB, Na(+)/H(+) antiporter NhaB (B1KIB5; physiological direction left-to-right; by sequence model)
- Shigella boydii serotype 18 (strain CDC 3083-94 / BS512): nhaB, Na(+)/H(+) antiporter NhaB (B2TZB2; physiological direction left-to-right; by sequence model)
- Shigella boydii serotype 4 (strain Sb227): nhaB, Na(+)/H(+) antiporter NhaB (Q31ZM7; physiological direction left-to-right; by sequence model)
- Shigella dysenteriae serotype 1 (strain Sd197): nhaB, Na(+)/H(+) antiporter NhaB (Q32H30; physiological direction left-to-right; by sequence model)
- Shigella flexneri: nhaB, Na(+)/H(+) antiporter NhaB (Q83RQ5; physiological direction left-to-right; by sequence model)
- Shigella flexneri serotype 5b (strain 8401): nhaB, Na(+)/H(+) antiporter NhaB (Q0T5L5; physiological direction left-to-right; by sequence model)
- Shigella sonnei (strain Ss046): nhaB, Na(+)/H(+) antiporter NhaB (Q3Z2W2; physiological direction left-to-right; by sequence model)
- Teredinibacter turnerae (strain ATCC 39867 / T7901): nhaB, Na(+)/H(+) antiporter NhaB (C5BJA8; physiological direction left-to-right; by sequence model)
- Tolumonas auensis (strain DSM 9187 / NBRC 110442 / TA 4): nhaB, Na(+)/H(+) antiporter NhaB (C4L804; physiological direction left-to-right; by sequence model)
- Vibrio alginolyticus: nhaB, Na(+)/H(+) antiporter NhaB (Q56577; physiological direction left-to-right; by sequence model)
- Vibrio atlanticus (strain LGP32) (Vibrio splendidus (strain Mel32)): nhaB, Na(+)/H(+) antiporter NhaB (B7VLW5; physiological direction left-to-right; by sequence model)
- Vibrio campbellii (strain ATCC BAA-1116): nhaB, Na(+)/H(+) antiporter NhaB (A7MZT6; physiological direction left-to-right; by sequence model)
- Vibrio cholerae serotype O1 (strain ATCC 39315 / El Tor Inaba N16961): nhaB, Na(+)/H(+) antiporter NhaB (Q9KQU7; physiological direction left-to-right; by sequence model)
- Vibrio cholerae serotype O1 (strain ATCC 39541 / Classical Ogawa 395 / O395): nhaB, Na(+)/H(+) antiporter NhaB (A5F6Z3; physiological direction left-to-right; by sequence model)
- Vibrio cholerae serotype O1 (strain M66-2): nhaB, Na(+)/H(+) antiporter NhaB (C3LNK5; physiological direction left-to-right; by sequence model)
- Vibrio parahaemolyticus serotype O3:K6 (strain RIMD 2210633): nhaB, Na(+)/H(+) antiporter NhaB (Q87N04; physiological direction left-to-right; by sequence model)
- Vibrio vulnificus (strain CMCP6): nhaB, Na(+)/H(+) antiporter NhaB (Q8DAG9; physiological direction left-to-right; by sequence model)
- Vibrio vulnificus (strain YJ016): nhaB, Na(+)/H(+) antiporter NhaB (Q7MJN8; physiological direction left-to-right; by sequence model)
- Yersinia enterocolitica serotype O:8 / biotype 1B (strain NCTC 13174 / 8081): nhaB, Na(+)/H(+) antiporter NhaB (A1JQP8; physiological direction left-to-right; by sequence model)
- Yersinia pestis: nhaB, Na(+)/H(+) antiporter NhaB (Q74U12; physiological direction left-to-right; by sequence model)
- Yersinia pestis (strain Pestoides F): nhaB, Na(+)/H(+) antiporter NhaB (A4TJC7; physiological direction left-to-right; by sequence model)
- Yersinia pestis bv. Antiqua (strain Angola): nhaB, Na(+)/H(+) antiporter NhaB (A9R9D6; physiological direction left-to-right; by sequence model)
- Yersinia pestis bv. Antiqua (strain Antiqua): nhaB, Na(+)/H(+) antiporter NhaB (Q1C7V3; physiological direction left-to-right; by sequence model)
- Yersinia pestis bv. Antiqua (strain Nepal516): nhaB, Na(+)/H(+) antiporter NhaB (Q1CJ89; physiological direction left-to-right; by sequence model)
- Yersinia pseudotuberculosis serotype I (strain IP32953): nhaB, Na(+)/H(+) antiporter NhaB (Q66AQ9; physiological direction left-to-right; by sequence model)
- Yersinia pseudotuberculosis serotype IB (strain PB1/+): nhaB, Na(+)/H(+) antiporter NhaB (B2K3Q0; physiological direction left-to-right; by sequence model)
- Yersinia pseudotuberculosis serotype O:1b (strain IP 31758): nhaB, Na(+)/H(+) antiporter NhaB (A7FI95; physiological direction left-to-right; by sequence model)
- Yersinia pseudotuberculosis serotype O:3 (strain YPIII): nhaB, Na(+)/H(+) antiporter NhaB (B1JLH7; physiological direction left-to-right; by sequence model)

Literature: PMID:7929345

These participants make up RHEA:29247: 2 Na(+)(in) + 3 H(+)(out) = 2 Na(+)(out) + 3 H(+)(in)
Cross-references: EcoCyc TRANS-RXN-130; MetaCyc TRANS-RXN-130
